hsa-miR-19b-1-5p
Organism: Homo sapiens
Identifier: MIMAT0004491

Regulation collected from pathway and interaction resources:
AR (Androgen receptor) induces transcription of hsa-miR-19b-1-5p [TransmiR; PMID 27501757]
BMPR1A (Bone morphogenetic protein receptor type-1A) induces transcription of hsa-miR-19b-1-5p [TransmiR; PMID 24068957]
CCND1 (G1/S-specific cyclin-D1) induces transcription of hsa-miR-19b-1-5p [TransmiR; PMID 28090171]
CEBPB (CCAAT/enhancer-binding protein beta) represses transcription of hsa-miR-19b-1-5p [TransmiR; PMID 26868909]
E2F1 (Transcription factor E2F1) induces transcription of hsa-miR-19b-1-5p [TransmiR; PMID 17135249]
E2F2 (Transcription factor E2F2) induces transcription of hsa-miR-19b-1-5p [TransmiR; PMID 17135249]
E2F3 (Transcription factor E2F3) induces transcription of hsa-miR-19b-1-5p [TransmiR; PMID 17135249]
ELK1 (ETS domain-containing protein Elk-1) induces transcription of hsa-miR-19b-1-5p [TransmiR; PMID 26472816]
HES1 (Transcription factor HES-1) induces transcription of hsa-miR-19b-1-5p [TransmiR; PMID 23998804]
MAX (Protein max) represses transcription of hsa-miR-19b-1-5p [ENCODE, TransmiR; PMID 21806958]
MNT (Max-binding protein MNT) represses transcription of hsa-miR-19b-1-5p [TransmiR; PMID 21806958]
MXI1 (Max-interacting protein 1) represses transcription of hsa-miR-19b-1-5p [ENCODE, TransmiR; PMID 21806958]
NANOG (Homeobox protein NANOG) induces transcription of hsa-miR-19b-1-5p [TransmiR; PMID 25392304]
PIM1 (Serine/threonine-protein kinase pim-1) induces transcription of hsa-miR-19b-1-5p [TransmiR; PMID 23749113]
RELA (Transcription factor p65) induces transcription of hsa-miR-19b-1-5p [TransmiR; PMID 20144951]
RUNX1 (Runt-related transcription factor 1) represses transcription of hsa-miR-19b-1-5p [TransmiR; PMID 17589498]
SMAD3 (SMAD family member 3) induces transcription of hsa-miR-19b-1-5p [TransmiR; PMID 24378993]
SP1 (Transcription factor Sp1) regulates transcription of hsa-miR-19b-1-5p [ENCODE, TransmiR; PMID 21806958]
SPI1 (Transcription factor PU.1) represses transcription of hsa-miR-19b-1-5p [TransmiR; PMID 21897363]
SREBF2 (Sterol regulatory element-binding protein 2) induces transcription of hsa-miR-19b-1-5p [TransmiR; PMID 25550455]
STAT3 (Signal transducer and activator of transcription 3) induces transcription of hsa-miR-19b-1-5p [TransmiR; PMID 19390056]
STAT5A (Signal transducer and activator of transcription 5A) induces transcription of hsa-miR-19b-1-5p [TransmiR; PMID 22389215]
TFAP2A (Transcription factor AP-2-alpha) induces transcription of hsa-miR-19b-1-5p [TransmiR; PMID 24068957]
TP53 (Cellular tumor antigen p53) represses transcription of hsa-miR-19b-1-5p [TransmiR; PMID 19696742]